Alternate Carbon Metabolism in Escherichia coli O157:H7 str. TW14359
Subsystem of iECSP_1301, a genome-scale metabolic model of Escherichia coli O157:H7 str. TW14359. It holds 172 reactions and 142 genes.

1. Arabinose-5-phosphate isomerase (A5PISO), EC 5.3.1.13
   D-Ribulose 5-phosphate <-> D-Arabinose 5-phosphate  (cytosol)
   Genes: kdsD [ECSP_4172] or gutQ [ECSP_3656]
   Rhea 23105, 23107; KEGG R01530; MetaNetX MNXR95132

2. Alpha-amylase (AAMYL)
   1,4-alpha-D-glucan -> Maltohexaose  (cytosol)
   Genes: amyA [ECSP_2532]
   MetaNetX MNXR95153

3. Amylomaltase (maltohexaose) (AMALT4), EC 2.4.1.25
   Maltose + Maltohexaose -> D-Glucose + Maltoheptaose  (cytosol)
   Genes: malQ [ECSP_4366]
   MetaNetX MNXR95803

4. D-glucose O-acetyltransferase (GLCATr), EC 2.3.1.79
   Acetyl-CoA + D-Glucose <-> 6-Acetyl-D-glucose + Coenzyme A  (cytosol)
   Genes: maa [ECSP_0526]
   MetaNetX MNXR143129

5. Xylose isomerase (XYLI2), EC 5.3.1.5
   D-Glucose <-> D-Fructose  (cytosol)
   Genes: xylA [ECSP_4561]
   Rhea 28546, 28547; KEGG R00307; MetaNetX MNXR105254

6. Hexokinase (D-fructose:ATP) (HEX7), EC 2.7.1.1, 2.7.1.4
   ATP + D-Fructose -> ADP + D-Fructose 6-phosphate + H+  (cytosol)
   Genes: mak [ECSP_0457]
   KEGG R00867; MetaNetX MNXR100614

7. D-fructose 6-phosphate phosphatase (F6PP)
   D-Fructose 6-phosphate + H2O -> D-Fructose + Phosphate  (cytosol)
   Genes: ybiV [ECSP_0920]
   MetaNetX MNXR99077

8. Mannose-6-phosphate isomerase (MAN6PI), EC 5.3.1.8
   D-Mannose 6-phosphate <-> D-Fructose 6-phosphate  (cytosol)
   Genes: manA [ECSP_2177]
   KEGG R01819; MetaNetX MNXR101382

9. Mannitol-1-phosphate 5-dehydrogenase (M1PD), EC 1.1.1.17
   D-Mannitol 1-phosphate + Nicotinamide adenine dinucleotide <-> D-Fructose 6-phosphate + H+ + Nicotinamide adenine dinucleotide - reduced  (cytosol)
   Genes: mtlD [ECSP_4593]
   Rhea 19664, 19663; KEGG R02703; MetaNetX MNXR101311

10. Sorbitol-6-phosphate dehydrogenase (SBTPD), EC 1.1.1.140
   Nicotinamide adenine dinucleotide + D-Sorbitol 6-phosphate <-> D-Fructose 6-phosphate + H+ + Nicotinamide adenine dinucleotide - reduced  (cytosol)
   Genes: srlD [ECSP_3653]
   Rhea 19840, 19839; KEGG R05607; MetaNetX MNXR104285

11. Maltodextrin glucosidase (maltoheptaose) (MLTG5), EC 3.2.1.20
   H2O + Maltoheptaose -> D-Glucose + Maltohexaose  (cytosol)
   Genes: malZ [ECSP_0467]
   MetaNetX MNXR101623

12. Maltodextrin glucosidase (maltohexaose) (MLTG4), EC 3.2.1.20
   H2O + Maltohexaose -> D-Glucose + Maltopentaose  (cytosol)
   Genes: malZ [ECSP_0467]
   MetaNetX MNXR101622

13. Amylomaltase (maltopentaose) (AMALT3), EC 2.4.1.25
   Maltose + Maltopentaose -> D-Glucose + Maltohexaose  (cytosol)
   Genes: malQ [ECSP_4366]
   MetaNetX MNXR95802

14. Maltodextrin phosphorylase (maltohexaose) (MLTP2), EC 2.4.1.1
   Maltohexaose + Phosphate <-> D-Glucose 1-phosphate + Maltopentaose  (cytosol)
   Genes: malP [ECSP_4367]
   Rhea 29683, 29684; MetaNetX MNXR101633

15. Maltodextrin phosphorylase (maltopentaose) (MLTP1), EC 2.4.1.1
   Maltopentaose + Phosphate <-> D-Glucose 1-phosphate + Maltotetraose  (cytosol)
   Genes: malP [ECSP_4367]
   Rhea 29650, 29647; MetaNetX MNXR101632

16. Maltodextrin phosphorylase (maltoheptaose) (MLTP3), EC 2.4.1.1
   Maltoheptaose + Phosphate <-> D-Glucose 1-phosphate + Maltohexaose  (cytosol)
   Genes: malP [ECSP_4367]
   MetaNetX MNXR101634

17. Phosphoglucomutase (PGMT), EC 5.4.2.2, 5.4.2.8, 5.4.2.5
   D-Glucose 1-phosphate <-> D-Glucose 6-phosphate  (cytosol)
   Genes: yqaB [ECSP_3637] or pgm [ECSP_0736]
   KEGG R08639; MetaNetX MNXR102548

18. Fructoselysine phosphate deglycase (FRULYSDG)
   Fructoselysine Phosphate + H2O <-> D-Glucose 6-phosphate + L-Lysine  (cytosol)
   Genes: frlB [ECSP_4329]
   MetaNetX MNXR99653

19. Alpha,alpha-trehalose-phosphate synthase (UDP-forming) (TRE6PS), EC 2.4.1.15
   D-Glucose 6-phosphate + UDPglucose -> H+ + Alpha,alpha'-Trehalose 6-phosphate + UDP  (cytosol)
   Genes: otsA [ECSP_2469]
   Rhea 18890, 18891; KEGG R00836, R06043; MetaNetX MNXR143415

20. Trehalose-phosphatase (TRE6PP), EC 3.1.3.12
   H2O + Alpha,alpha'-Trehalose 6-phosphate -> Phosphate + Trehalose  (cytosol)
   Genes: otsB [ECSP_2470]
   Rhea 23420, 23423; KEGG R02778, R06228; MetaNetX MNXR104926

21. Alpha,alpha-trehalase (TREH), EC 3.2.1.28
   H2O + Trehalose -> 2 D-Glucose  (cytosol)
   Genes: treF [ECSP_4509]
   Rhea 20868, 20869; KEGG R00010, R06103; MetaNetX MNXR95163

22. Trehalose-6-phosphate hydrolase (TRE6PH), EC 3.2.1.93, 3.2.1.122
   H2O + Alpha,alpha'-Trehalose 6-phosphate -> D-Glucose 6-phosphate + D-Glucose  (cytosol)
   Genes: treC [ECSP_5340]
   Rhea 23009, 23010; KEGG R06113, R00837; MetaNetX MNXR104925

23. UDPglucose--hexose-1-phosphate uridylyltransferase (UGLT), EC 2.7.7.12
   Alpha-D-Galactose 1-phosphate + UDPglucose <-> D-Glucose 1-phosphate + UDPgalactose  (cytosol)
   Genes: galT [ECSP_0811]
   Rhea 13989, 13991; KEGG R00955; MetaNetX MNXR143436

24. UDPglucose 4-epimerase (UDPG4E), EC 5.1.3.2
   UDPglucose <-> UDPgalactose  (cytosol)
   Genes: galE [ECSP_0812]
   Rhea 22170, 22168; KEGG R00291; MetaNetX MNXR143428

25. Amylomaltase (maltotetraose) (AMALT2), EC 2.4.1.25
   Maltose + Maltotetraose -> D-Glucose + Maltopentaose  (cytosol)
   Genes: malQ [ECSP_4366]
   MetaNetX MNXR95801

26. Maltodextrin glucosidase (maltopentaose) (MLTG3), EC 3.2.1.20, 3.2.1.74
   H2O + Maltopentaose -> D-Glucose + Maltotetraose  (cytosol)
   Genes: malZ [ECSP_0467]
   MetaNetX MNXR101621

27. Maltodextrin glucosidase (maltotetraose) (MLTG2)
   H2O + Maltotetraose -> D-Glucose + Maltotriose  (cytosol)
   Genes: malZ [ECSP_0467]
   MetaNetX MNXR101620

28. Amylomaltase (maltotriose) (AMALT1), EC 2.4.1.25
   Maltose + Maltotriose -> D-Glucose + Maltotetraose  (cytosol)
   Genes: malQ [ECSP_4366]
   MetaNetX MNXR95800

29. Maltodextrin glucosidase (maltotriose) (MLTG1), EC 3.2.1.20
   H2O + Maltotriose -> D-Glucose + Maltose  (cytosol)
   Genes: malZ [ECSP_0467]
   MetaNetX MNXR101619

30. Maltose O-acetyltransferase (MALTATr), EC 2.3.1.79
   Acetyl-CoA + Maltose <-> Acetyl-maltose + Coenzyme A  (cytosol)
   Genes: maa [ECSP_0526]
   KEGG R01556, R06251; MetaNetX MNXR101351

31. Alpha-amylase (periplasm) (AAMYLpp)
   1,4-alpha-D-glucan -> Maltohexaose  (periplasm)
   Genes: malS [ECSP_4567]
   MetaNetX MNXR95153

32. Arbutin 6-phosphate glucohydrolase (AB6PGH), EC 3.2.1.86
   Arbutin 6-phosphate + H2O -> D-Glucose 6-phosphate + Hydroquinone  (cytosol)
   Genes: bglA [ECSP_3869]
   MetaNetX MNXR95165

33. 3-hydroxycinnamate hydroxylase (3HCINNMH), EC 1.14.13.127
   3-hydroxycinnamic acid + H+ + Nicotinamide adenine dinucleotide - reduced + O2 -> 2,3-dihydroxicinnamic acid + H2O + Nicotinamide adenine dinucleotide  (cytosol)
   Genes: mhpA [ECSP_0411]
   Rhea 27849, 27847; KEGG R06787; MetaNetX MNXR94893

34. 2,3-dihydroxycinnamate 1,2-dioxygenase (DHCINDO), EC 1.13.11.16
   2,3-dihydroxicinnamic acid + O2 -> H+ + 2-hydroxy-6-ketononatrienedioate  (cytosol)
   Genes: mhpB [ECSP_0412]
   KEGG R06788; MetaNetX MNXR97379

35. 2-hydroxy-6-ketononotrienedioate hydrolase (HKNTDH), EC 3.7.1.14
   H2O + 2-hydroxy-6-ketononatrienedioate -> Fumarate + H+ + 2-Oxopent-4-enoate  (cytosol)
   Genes: mhpC [ECSP_0413]
   MetaNetX MNXR138519

36. 2-oxopent-4-enoate hydratase (OP4ENH), EC 4.2.1.80
   H2O + 2-Oxopent-4-enoate -> 4-Hydroxy-2-oxopentanoate  (cytosol)
   Genes: mhpD [ECSP_0414]
   Rhea 22582, 22581; MetaNetX MNXR126136

37. 4-hydroxy-2-oxopentanoate aldolase (HOPNTAL), EC 4.1.3.39, 4.1.2.n4
   4-Hydroxy-2-oxopentanoate -> Acetaldehyde + Pyruvate  (cytosol)
   Genes: mhpE [ECSP_0416]
   KEGG R00750; MetaNetX MNXR100679

38. Aldehyde dehydrogenase (acetaldehyde, NAD) (ALDD2x), EC 1.2.1.3, 1.2.1.5
   Acetaldehyde + H2O + Nicotinamide adenine dinucleotide -> Acetate + 2 H+ + Nicotinamide adenine dinucleotide - reduced  (cytosol)
   Genes: puuC [ECSP_1825]
   Rhea 25294, 25297; KEGG R00710; MetaNetX MNXR95749

39. Aldehyde dehydrogenase (acetaldehyde, NADP) (ALDD2y), EC 1.2.1.4, 1.2.1.-, 1.2.1.5
   Acetaldehyde + H2O + Nicotinamide adenine dinucleotide phosphate -> Acetate + 2 H+ + Nicotinamide adenine dinucleotide phosphate - reduced  (cytosol)
   Genes: aldB [ECSP_4580]
   Rhea 25298, 25300; KEGG R00711; MetaNetX MNXR95750

40. Methylisocitrate lyase (MCITL2), EC 4.1.3.30
   Methylisocitrate <-> Pyruvate + Succinate  (cytosol)
   Genes: prpB [ECSP_0393]
   Rhea 16812, 16811; KEGG R00409; MetaNetX MNXR101415

41. 2-dehydro-3-deoxy-6-phosphogalactonate aldolase (DDPGALA), EC 4.1.2.21, 4.1.2.55
   2-Dehydro-3-deoxy-D-galactonate 6-phosphate <-> Glyceraldehyde 3-phosphate + Pyruvate  (cytosol)
   Rhea 24464, 24466; KEGG R01064; MetaNetX MNXR97220

42. Tagatose-bisphosphate aldolase (TGBPA), EC 4.1.2.40
   D-Tagatose 1,6-biphosphate <-> Dihydroxyacetone phosphate + Glyceraldehyde 3-phosphate  (cytosol)
   Genes: (kbaZ [ECSP_4103] and kbaY [ECSP_4111]) or (gatZ [ECSP_2890] and gatY [ECSP_2891])
   Rhea 22949, 22950; KEGG R01069; MetaNetX MNXR104798

43. L-fuculose 1-phosphate aldolase (FCLPA), EC 4.1.2.17
   L-Fuculose 1-phosphate <-> Dihydroxyacetone phosphate + L-Lactaldehyde  (cytosol)
   Genes: fucA [ECSP_3752]
   Rhea 12934, 12936; KEGG R02262; MetaNetX MNXR99470

44. Glycerol-3-phosphate dehydrogenase (NADP) (G3PD2), EC 1.1.1.94
   Glycerol 3-phosphate + Nicotinamide adenine dinucleotide phosphate <-> Dihydroxyacetone phosphate + H+ + Nicotinamide adenine dinucleotide phosphate - reduced  (cytosol)
   Genes: gpsA [ECSP_4605]
   Rhea 11096, 11099; KEGG R00844; MetaNetX MNXR99877

45. Rhamnulose-1-phosphate aldolase (RMPA), EC 4.1.2.19
   L-Rhamnulose 1-phosphate <-> Dihydroxyacetone phosphate + L-Lactaldehyde  (cytosol)
   Genes: rhaD [ECSP_4963]
   Rhea 19689, 19691; KEGG R02263; MetaNetX MNXR104043

46. Lactaldehyde dehydrogenase (LCADi), EC 1.2.1.22
   H2O + L-Lactaldehyde + Nicotinamide adenine dinucleotide -> 2 H+ + L-Lactate + Nicotinamide adenine dinucleotide - reduced  (cytosol)
   Genes: aldA [ECSP_1897]
   Rhea 14279, 14277; KEGG R01446; MetaNetX MNXR101018

47. Lacaldehyde reductase (S-propane-1,2-diol forming) (LCARS), EC 1.1.1.77
   H+ + L-Lactaldehyde + Nicotinamide adenine dinucleotide - reduced <-> (S)-Propane-1,2-diol + Nicotinamide adenine dinucleotide  (cytosol)
   Genes: fucO [ECSP_3751]
   Rhea 15936, 15935; KEGG R02258; MetaNetX MNXR95714

48. Propanoyl-CoA: succinate CoA-transferase (PPCSCT), EC 2.8.3.1
   Propanoyl-CoA + Succinate -> Propionate (n-C3:0) + Succinyl-CoA  (cytosol)
   Genes: ygfH [ECSP_3886]
   MetaNetX MNXR103103

49. Acetate-CoA ligase (ADP-forming) (ACCOAL), EC 6.2.1.13
   ATP + Coenzyme A + Propionate (n-C3:0) -> ADP + Phosphate + Propanoyl-CoA  (cytosol)
   Genes: acs [ECSP_5166]
   MetaNetX MNXR95221

50. 2-methylcitrate synthase (MCITS), EC 2.3.3.5
   H2O + Oxaloacetate + Propanoyl-CoA -> 2-Methylcitrate + Coenzyme A + H+  (cytosol)
   Genes: prpC [ECSP_0394]
   Rhea 23781, 23780; KEGG R00931; MetaNetX MNXR101417

51. 2-methylcitrate dehydratase (MCITD), EC 4.2.1.79
   2-Methylcitrate -> Cis-2-Methylaconitate + H2O  (cytosol)
   Genes: prpD [ECSP_0395]
   Rhea 17725, 17728; KEGG R04424; MetaNetX MNXR101413

52. 2-methylisocitrate dehydratase (MICITDr), EC 4.2.1.99
   Cis-2-Methylaconitate + H2O <-> Methylisocitrate  (cytosol)
   Genes: acnB [ECSP_0119]
   Rhea 17943, 17944; KEGG R04425; MetaNetX MNXR101580

53. Phosphate acetyltransferase (PTA2), EC 2.3.1.8, 2.3.1.222
   Phosphate + Propanoyl-CoA -> Coenzyme A + Propanoyl phosphate  (cytosol)
   Genes: pta [ECSP_3172]
   Rhea 28046, 28049; KEGG R00921; MetaNetX MNXR102416

54. Propionate kinase (PPAKr), EC 2.7.2.15
   ADP + Propanoyl phosphate <-> ATP + Propionate (n-C3:0)  (cytosol)
   Genes: tdcD [ECSP_4087]
   MetaNetX MNXR95897

55. Methylmalonyl-CoA mutase (MMM)
   Succinyl-CoA -> (S)-Methylmalonyl-CoA  (cytosol)
   Genes: sbm [ECSP_3883]
   MetaNetX MNXR101660

56. Methylmalonyl-CoA decarboxylase (MMCD), EC 4.1.1.9, 4.1.1.41
   H+ + (S)-Methylmalonyl-CoA -> CO2 + Propanoyl-CoA  (cytosol)
   Genes: ygfG [ECSP_3885]
   Rhea 21398, 21397; KEGG R00923; MetaNetX MNXR101656

57. Methylmalonyl-CoA mutase (MMM2), EC 5.4.99.2
   Succinyl-CoA -> (R)-Methylmalonyl-CoA  (cytosol)
   Genes: sbm [ECSP_3883]
   Rhea 22891, 22888; KEGG R00833; MetaNetX MNXR101661

58. 3-(3-hydroxy-phenyl)propionate hydroxylase (3HPPPNH), EC 1.14.13.127
   3-(3-hydroxy-phenyl)propionate + H+ + Nicotinamide adenine dinucleotide - reduced + O2 -> 3-(2,3-Dihydroxyphenyl)propanoate + H2O + Nicotinamide adenine dinucleotide  (cytosol)
   Genes: mhpA [ECSP_0411]
   Rhea 24786, 24787; KEGG R06786; MetaNetX MNXR94903

59. 2,3-dihydroxypheylpropionate 1,2-dioxygenase (HPPPNDO), EC 1.13.11.16
   3-(2,3-Dihydroxyphenyl)propanoate + O2 -> H+ + 2-Hydroxy-6-oxonona-2,4-diene-1,9-dioate  (cytosol)
   Genes: mhpB [ECSP_0412]
   Rhea 23840, 23843; KEGG R04376; MetaNetX MNXR100695

60. 2-hydroxy-6-ketonona-2,4-dienedioic acid hydrolase (HKNDDH), EC 3.7.1.14
   H2O + 2-Hydroxy-6-oxonona-2,4-diene-1,9-dioate -> H+ + 2-Oxopent-4-enoate + Succinate  (cytosol)
   Genes: mhpC [ECSP_0413]
   MetaNetX MNXR138518

61. Adenosine hydrolase (ADNUC), EC 3.2.2.8, 3.2.2.7, 3.2.2.1
   Adenosine + H2O -> Adenine + D-Ribose  (cytosol)
   Genes: rihC [ECSP_0031]
   Rhea 18672, 18671; KEGG R01245; MetaNetX MNXR95459

62. Ribokinase (RBK), EC 2.7.1.15
   ATP + D-Ribose -> ADP + H+ + Alpha-D-Ribose 5-phosphate  (cytosol)
   Genes: rbsK [ECSP_4802]
   MetaNetX MNXR103431

63. Phosphopentomutase (PPM), EC 5.4.2.7, 5.4.2.2
   Alpha-D-Ribose 1-phosphate <-> Alpha-D-Ribose 5-phosphate  (cytosol)
   Genes: deoB [ECSP_5466]
   MetaNetX MNXR103115

64. Ribose 5-phosphate phosphatase (R5PP)
   H2O + Alpha-D-Ribose 5-phosphate -> Phosphate + D-Ribose  (cytosol)
   Genes: ybiV [ECSP_0920]
   MetaNetX MNXR103410

65. N-acetylmuramate 6-phosphate hydrolase (ACM6PH), EC 4.2.1.126
   N-acetylmuramate 6-phosphate + H2O -> N-Acetyl-D-glucosamine 6-phosphate + D-Lactate  (cytosol)
   Genes: yfeU [ECSP_3375]
   Rhea 26411, 26410; KEGG R08555; MetaNetX MNXR95273

66. N-acetylglucosamine-6-phosphate deacetylase (AGDC), EC 3.5.1.25
   N-Acetyl-D-glucosamine 6-phosphate + H2O -> Acetate + D-Glucosamine 6-phosphate  (cytosol)
   Genes: nagA [ECSP_0724]
   Rhea 22936, 22938; KEGG R02059; MetaNetX MNXR95528

67. Glucosamine-6-phosphate deaminase (G6PDA), EC 3.5.99.6
   D-Glucosamine 6-phosphate + H2O -> D-Fructose 6-phosphate + Ammonium  (cytosol)
   Genes: nagB [ECSP_0725]
   KEGG R00765; MetaNetX MNXR99905

68. N-acetylmannosamine 6-phosphate epimerase (AMANAPEr), EC 5.1.3.9
   N-Acetyl-D-mannosamine 6-phosphate <-> N-Acetyl-D-glucosamine 6-phosphate  (cytosol)
   Genes: nanE [ECSP_4192]
   Rhea 25259, 25257; KEGG R02087; MetaNetX MNXR95804

69. Alcohol dehydrogenase (glycerol) (ALCD19), EC 1.1.1.72, 1.1.1.21
   D-Glyceraldehyde + H+ + Nicotinamide adenine dinucleotide - reduced <-> Glycerol + Nicotinamide adenine dinucleotide  (cytosol)
   Genes: frmA [ECSP_0420]
   Rhea 30029, 30027; KEGG R01036; MetaNetX MNXR95709

70. Glycerol dehydrogenase (GLYCDx), EC 1.1.1.6
   Glycerol + Nicotinamide adenine dinucleotide -> Dihydroxyacetone + H+ + Nicotinamide adenine dinucleotide - reduced  (cytosol)
   Genes: gldA [ECSP_5015]
   Rhea 13770, 13772; KEGG R01034; MetaNetX MNXR100326

71. Glycerol kinase (GLYK), EC 2.7.1.30
   ATP + Glycerol -> ADP + Glycerol 3-phosphate + H+  (cytosol)
   Genes: glpK [ECSP_4989]
   Rhea 21644, 21645; KEGG R00847; MetaNetX MNXR100348

72. Glycerol-3-phosphatase (G3PT), EC 3.1.3.2, 3.1.3.21
   Glycerol 3-phosphate + H2O -> Glycerol + Phosphate  (cytosol)
   Genes: ybiV [ECSP_0920]
   KEGG R00841; MetaNetX MNXR99894

73. Aldehyde dehydrogenase (propanal, NADP) (ALDD3y)
   H2O + Nicotinamide adenine dinucleotide phosphate + Propanal -> 2 H+ + Nicotinamide adenine dinucleotide phosphate - reduced + Propionate (n-C3:0)  (cytosol)
   Genes: aldB [ECSP_4580]
   MetaNetX MNXR95754

74. Aldehyde dehydrogenase (butanal, NAD) (ALDD4)
   Butanal + H2O + Nicotinamide adenine dinucleotide -> Butyrate (n-C4:0) + 2 H+ + Nicotinamide adenine dinucleotide - reduced  (cytosol)
   MetaNetX MNXR95755

75. Allantoate amidohydrolase (ALLTAMH), EC 3.5.3.9
   Allantoate + 2 H2O + 2 H+ -> CO2 + 2 Ammonium + (-)-Ureidoglycolate  (cytosol)
   Genes: allC [ECSP_0590]
   Rhea 32279, 32281; MetaNetX MNXR95768

76. Ureidoglycolate dehydrogenase (URDGLYCD), EC 1.1.1.154, 1.1.1.350
   Nicotinamide adenine dinucleotide + (-)-Ureidoglycolate -> H+ + Nicotinamide adenine dinucleotide - reduced + Oxalureate  (cytosol)
   Genes: allD [ECSP_0591]
   Rhea 15330, 15331; KEGG R02935; MetaNetX MNXR105152

77. Altronate hydrolase (ALTRH), EC 4.2.1.7
   D-Altronate -> 2-Dehydro-3-deoxy-D-gluconate + H2O  (cytosol)
   Genes: uxaA [ECSP_4065]
   Rhea 15959, 15960; KEGG R01540; MetaNetX MNXR138045

78. 2-dehydro-3-deoxygluconokinase (DDGLK), EC 2.7.1.45, 2.7.1.178
   2-Dehydro-3-deoxy-D-gluconate + ATP -> 2-Dehydro-3-deoxy-D-gluconate 6-phosphate + ADP + H+  (cytosol)
   Genes: kdgK [ECSP_4516]
   Rhea 14799, 14797; KEGG R01541; MetaNetX MNXR138209

79. N-Acetylneuraminate lyase (ACNML), EC 4.1.3.3
   N-Acetylneuraminate -> N-Acetyl-D-mannosamine + Pyruvate  (cytosol)
   Genes: nanA [ECSP_4194]
   Rhea 23297, 23298; KEGG R01811; MetaNetX MNXR95296

80. N-acetyl-D-mannosamine kinase (AMANK), EC 2.7.1.60
   N-Acetyl-D-mannosamine + ATP -> N-Acetyl-D-mannosamine 6-phosphate + ADP + H+  (cytosol)
   Genes: nanK [ECSP_4191]
   Rhea 25253, 25256; KEGG R02705; MetaNetX MNXR95805

81. L-arabinose isomerase (ARAI), EC 5.3.1.4, 5.3.1.5
   L-Arabinose <-> L-Ribulose  (cytosol)
   Genes: araA [ECSP_0066]
   MetaNetX MNXR95922

82. L-ribulokinase (L-ribulose) (RBK_L1), EC 2.7.1.16
   ATP + L-Ribulose -> ADP + H+ + L-Ribulose 5-phosphate  (cytosol)
   Genes: araB [ECSP_0067]
   Rhea 22075, 22072; KEGG R02439; MetaNetX MNXR103433

83. L-ribulose-phosphate 4-epimerase (RBP4E), EC 5.1.3.4
   L-Ribulose 5-phosphate <-> D-Xylulose 5-phosphate  (cytosol)
   Genes: ulaF [ECSP_5298] or araD [ECSP_0065]
   Rhea 22370, 22371; KEGG R05850; MetaNetX MNXR103434

84. L-ascorbate 6-phosphate lactonase (ASCBPL), EC 3.1.1.-
   L-ascorbate-6-phosphate + H2O -> 3-keto-L-gulonate-6-phosphate + H+  (cytosol)
   Genes: ulaG [ECSP_5292]
   Rhea 28803, 28804; KEGG R07677; MetaNetX MNXR138067

85. 3-keto-L-gulonate 6-phosphate decarboxylase (KG6PDC), EC 4.1.1.85
   3-keto-L-gulonate-6-phosphate + H+ -> CO2 + L-Xylulose 5-phosphate  (cytosol)
   Genes: ulaD [ECSP_5296]
   Rhea 14353, 14356; KEGG R07125; MetaNetX MNXR100935

86. L-xylulose 5-phosphate 3-epimerase (X5PL3E), EC 5.-.-.-, 5.1.3.22
   L-Xylulose 5-phosphate -> L-Ribulose 5-phosphate  (cytosol)
   Genes: ulaE [ECSP_5297]
   Rhea 18498, 18500; KEGG R03244; MetaNetX MNXR105224

87. Cinnamate dioxygenase (CINNDO), EC 1.14.12.19
   Trans-Cinnamate + H+ + Nicotinamide adenine dinucleotide - reduced + O2 -> Cis-3-(3-carboxyethenyl)-3,5-cyclohexadiene-1,2-diol + Nicotinamide adenine dinucleotide  (cytosol)
   Genes: hcaE [ECSP_3482] and hcaF [ECSP_3483] and hcaC [ECSP_3484] and hcaD [ECSP_3486]
   Rhea 25060, 25058; KEGG R06783; MetaNetX MNXR96722

88. 2,3-dihydroxycinnamate dehydrogenase (DHCIND), EC 1.3.1.87
   Cis-3-(3-carboxyethenyl)-3,5-cyclohexadiene-1,2-diol + Nicotinamide adenine dinucleotide -> 2,3-dihydroxicinnamic acid + H+ + Nicotinamide adenine dinucleotide - reduced  (cytosol)
   Genes: hcaB [ECSP_3485]
   Rhea 25068, 25067; KEGG R06785; MetaNetX MNXR97378

89. Dihydropteridine reductase (DHPTDNR), EC 1.5.1.34
   6,7-Dihydropteridine + 3 H+ + Nicotinamide adenine dinucleotide phosphate - reduced -> Nicotinamide adenine dinucleotide phosphate + 5,6,7,8-tetrahydropteridine  (cytosol)
   Genes: nfnB [ECSP_0630]
   Rhea 17867, 17866; KEGG R07355; MetaNetX MNXR97443 Closed in the default model.

90. Dihydropteridine reductase (NADH) (DHPTDNRN), EC 1.5.1.34
   6,7-Dihydropteridine + 3 H+ + Nicotinamide adenine dinucleotide - reduced -> Nicotinamide adenine dinucleotide + 5,6,7,8-tetrahydropteridine  (cytosol)
   Genes: nfnB [ECSP_0630]
   Rhea 17871, 17869; KEGG R07354; MetaNetX MNXR97444 Closed in the default model.

91. 2,5-diketo-D-gluconate reductase (DKGLCNR1)
   2,5-diketo-D-gluconate + H+ + Nicotinamide adenine dinucleotide phosphate - reduced -> 2-Dehydro-L-gulonate + Nicotinamide adenine dinucleotide phosphate  (cytosol)
   Genes: dkgB [ECSP_0206] or dkgA [ECSP_3988]
   MetaNetX MNXR97489

92. 2-Dehydro-L-gulonate reductase to gluconate (NADH) (2DGULRGx)
   2-Dehydro-L-gulonate + H+ + Nicotinamide adenine dinucleotide - reduced -> D-Gluconate + Nicotinamide adenine dinucleotide  (cytosol)
   Genes: ghrB [ECSP_4549]
   MetaNetX MNXR94785

93. Gluconokinase (GNK), EC 2.7.1.12
   ATP + D-Gluconate -> 6-Phospho-D-gluconate + ADP + H+  (cytosol)
   Genes: gntK [ECSP_4392]
   Rhea 19434, 19436; KEGG R01737; MetaNetX MNXR100390

94. 2-Dehydro-L-gulonate reductase to gluconate (NADPH) (2DGULRGy)
   2-Dehydro-L-gulonate + H+ + Nicotinamide adenine dinucleotide phosphate - reduced -> D-Gluconate + Nicotinamide adenine dinucleotide phosphate  (cytosol)
   Genes: ghrB [ECSP_4549]
   MetaNetX MNXR94786

95. 2-dehydro-L-gulonate reductase (NADH) (2DGULRx)
   2-Dehydro-L-gulonate + H+ + Nicotinamide adenine dinucleotide - reduced -> L-Idonate + Nicotinamide adenine dinucleotide  (cytosol)
   Genes: ghrB [ECSP_4549]
   MetaNetX MNXR94787

96. 2-dehydro-L-gulonate reductase (NADPH) (2DGULRy)
   2-Dehydro-L-gulonate + H+ + Nicotinamide adenine dinucleotide phosphate - reduced -> L-Idonate + Nicotinamide adenine dinucleotide phosphate  (cytosol)
   Genes: ghrB [ECSP_4549]
   MetaNetX MNXR94788

97. 2,5-diketo-D-gluconate reductase (NADH) (DKGLCNR2x)
   2,5-diketo-D-gluconate + H+ + Nicotinamide adenine dinucleotide - reduced -> 5-Dehydro-D-gluconate + Nicotinamide adenine dinucleotide  (cytosol)
   Genes: ghrB [ECSP_4549]
   Rhea 30103, 30105; MetaNetX MNXR97490

98. 2,5-diketo-D-gluconate reductase (NADPH) (DKGLCNR2y), EC 1.1.1.215
   2,5-diketo-D-gluconate + H+ + Nicotinamide adenine dinucleotide phosphate - reduced -> 5-Dehydro-D-gluconate + Nicotinamide adenine dinucleotide phosphate  (cytosol)
   Genes: ghrB [ECSP_4549]
   Rhea 27637, 27635; KEGG R08879; MetaNetX MNXR97491

99. Cytidine hydrolase (CYTDH), EC 3.2.2.3, 3.2.2.8
   Cytidine + H2O -> Cytosine + D-Ribose  (cytosol)
   Genes: rihB [ECSP_3040] or rihA [ECSP_0703] or rihC [ECSP_0031]
   Rhea 27958, 27959; KEGG R02137; MetaNetX MNXR97040

100. D(-)-tartrate dehydratase (DTARTD), EC 4.2.1.81
   D-tartrate -> H2O + Oxaloacetate  (cytosol)
   Genes: fumA [ECSP_2176]
   Rhea 18289, 18291; KEGG R00340; MetaNetX MNXR97802

101. L-fucose isomerase (FCI), EC 5.3.1.3
   L-Fucose <-> L-fuculose  (cytosol)
   Genes: fucI [ECSP_3754]
   MetaNetX MNXR99468

102. L-fuculokinase (FCLK), EC 2.7.1.51
   ATP + L-fuculose -> ADP + L-Fuculose 1-phosphate + H+  (cytosol)
   Genes: fucK [ECSP_3755]
   Rhea 12376, 12378; KEGG R03241; MetaNetX MNXR99469

103. 2,3-diaminopropionate amonnia lyase (DAPAL), EC 4.3.1.15
   2,3-diaminopropionate + H2O -> 2 Ammonium + Pyruvate  (cytosol)
   Genes: ygeX [ECSP_3841]
   Rhea 22085, 22087; KEGG R00195; MetaNetX MNXR97138

104. Fructose-1-phosphate kinase (FRUK), EC 2.7.1.56
   ATP + D-Fructose 1-phosphate -> ADP + D-Fructose 1,6-bisphosphate + H+  (cytosol)
   Genes: fruK [ECSP_3046]
   Rhea 14216, 14213; MetaNetX MNXR99652

105. Fructoselysine 3-epimerase (FRULYSE)
   Psicoselysine <-> Fructoselysine  (cytosol)
   Genes: frlC [ECSP_4330]
   Rhea 28391, 28390; MetaNetX MNXR99654

106. Fructoselysine Kinase (FRULYSK)
   ATP + Fructoselysine -> ADP + Fructoselysine Phosphate + H+  (cytosol)
   Genes: frlD
   MetaNetX MNXR99655

107. Glycerol-2-phosphate phosphatase (G2PP), EC 3.1.3.19
   Glycerol 2-phosphate + H2O -> Glycerol + Phosphate  (cytosol)
   Genes: suhB [ECSP_3477]
   Rhea 13106, 13108; KEGG R01043; MetaNetX MNXR99852

108. Glycerol 2-phosphate phosphatase (periplasmic) (G2PPpp), EC 3.1.3.19
   Glycerol 2-phosphate + H2O -> Glycerol + Phosphate  (periplasm)
   Genes: aphA [ECSP_5152]
   Rhea 13106, 13108; KEGG R01043; MetaNetX MNXR99852

109. Galactarate dehydratase (GALCTD), EC 4.2.1.42
   D-Galactarate -> 5-Dehydro-4-deoxy-D-glucarate + H2O  (cytosol)
   Genes: garD [ECSP_4099]
   Rhea 16008, 16006; KEGG R05608; MetaNetX MNXR99955

110. 5-dehydro-4-deoxyglucarate aldolase (GLCRAL), EC 4.1.2.20
   5-Dehydro-4-deoxy-D-glucarate -> 2-Hydroxy-3-oxopropanoate + Pyruvate  (cytosol)
   Genes: garL [ECSP_4097]
   Rhea 27727, 27726; KEGG R02754; MetaNetX MNXR100219

111. Hydroxypyruvate isomerase (HPYRI), EC 5.3.1.22
   Hydroxypyruvate <-> 2-Hydroxy-3-oxopropanoate  (cytosol)
   Genes: hyi [ECSP_0583]
   Rhea 11955, 11954; KEGG R01394; MetaNetX MNXR100692

112. Tartronate semialdehyde reductase (TRSARr), EC 1.1.1.60
   2-Hydroxy-3-oxopropanoate + H+ + Nicotinamide adenine dinucleotide - reduced <-> (R)-Glycerate + Nicotinamide adenine dinucleotide  (cytosol)
   Genes: glxR [ECSP_0584] or garR [ECSP_4096]
   Rhea 18846, 18845; KEGG R01745; MetaNetX MNXR100682

113. L-galactonate oxidoreductase (GALCTLO), EC 1.1.1.
   L-Galactonate + Nicotinamide adenine dinucleotide -> H+ + Nicotinamide adenine dinucleotide - reduced + D-Tagaturonate  (cytosol)
   Genes: yjjN [ECSP_5441]
   Rhea 30184, 30186; MetaNetX MNXR99956

114. Glucuronate isomerase (D-galacturonate) (GUI2), EC 5.3.1.12
   D-Galacturonate <-> D-Tagaturonate  (cytosol)
   Genes: uxaC [ECSP_4066]
   KEGG R01983; MetaNetX MNXR100469

115. Tagaturonate reductase (TAGURr), EC 1.1.1.58
   D-Altronate + Nicotinamide adenine dinucleotide <-> H+ + Nicotinamide adenine dinucleotide - reduced + D-Tagaturonate  (cytosol)
   Genes: uxaB [ECSP_2006]
   Rhea 17816, 17814; KEGG R02555; MetaNetX MNXR104710

116. Diacetylchitobiose-6-phosphate hydrolase (DC6PH)
   Diacetylchitobiose-6-phosphate + H2O -> N-Acetyl-D-glucosamine 6-phosphate + N-Acetyl-D-glucosamine  (cytosol)
   Genes: chbF [ECSP_2302]
   MetaNetX MNXR96671

117. Aldose-1-epimerase (GALM2pp), EC 5.1.3.3
   Beta D-Galactose -> D-Galactose  (periplasm)
   Genes: galM [ECSP_0809]
   Rhea 28677, 28675; MetaNetX MNXR99987

118. A-galactosidase (melibiose) (GALS3), EC 3.2.1.22
   H2O + Melibiose -> D-Galactose + D-Glucose  (cytosol)
   Genes: melA [ECSP_5218]
   MetaNetX MNXR138470

119. Galactokinase (GALKr), EC 2.7.1.6
   ATP + D-Galactose <-> ADP + Alpha-D-Galactose 1-phosphate + H+  (cytosol)
   Genes: wcaK [ECSP_2800] or galK [ECSP_0810]
   Rhea 13556, 13554; KEGG R01092; MetaNetX MNXR99985

120. Glucarate dehydratase (GLCRD), EC 4.2.1.40
   D-Glucarate -> 5-Dehydro-4-deoxy-D-glucarate + H2O  (cytosol)
   Genes: gudX or gudD [ECSP_3739]
   Rhea 14574, 14576; KEGG R02752; MetaNetX MNXR100220

121. Galactitol-1-phosphate dehydrogenase (GLTPD), EC 1.1.1.251
   Galactitol 1-phosphate + Nicotinamide adenine dinucleotide <-> H+ + Nicotinamide adenine dinucleotide - reduced + D-Tagatose 6-phosphate  (cytosol)
   Genes: gatD [ECSP_2886]
   KEGG R05571; MetaNetX MNXR100275

122. Phosphofructokinase (PFK_2), EC 2.7.1.11, 2.7.1.144, 2.7.1.56
   ATP + D-Tagatose 6-phosphate -> ADP + H+ + D-Tagatose 1,6-biphosphate  (cytosol)
   Genes: pfkA [ECSP_4978]
   Rhea 12420, 12421; KEGG R03236; MetaNetX MNXR102509

123. Glucuronate isomerase (D-glucuronate) (GUI1), EC 5.3.1.12
   D-Glucuronate <-> D-Fructuronate  (cytosol)
   Genes: uxaC [ECSP_4066]
   Rhea 13051, 13050; KEGG R01482; MetaNetX MNXR100468

124. Mannonate oxidoreductase (MANAO), EC 1.1.1.57
   D-Mannonate + Nicotinamide adenine dinucleotide <-> D-Fructuronate + H+ + Nicotinamide adenine dinucleotide - reduced  (cytosol)
   Genes: uxuB [ECSP_5407]
   Rhea 15729, 15732; KEGG R02454; MetaNetX MNXR101389

125. B-galactosidase (LACZ), EC 3.2.1.23, 3.2.1.108
   H2O + Lactose -> D-Galactose + D-Glucose  (cytosol)
   Genes: lacZ [ECSP_0406]
   Rhea 10077, 10078; KEGG R06114, R01100; MetaNetX MNXR101000

126. B-galactosidase (LACZpp), EC 3.2.1.23, 3.2.1.108
   H2O + Lactose -> D-Galactose + D-Glucose  (periplasm)
   Genes: bglX [ECSP_3004]
   Rhea 10077, 10078; KEGG R06114, R01100; MetaNetX MNXR101000

127. Hydroxypyruvate reductase (NADH) (HPYRRx), EC 1.1.1.26, 1.1.1.29, 1.1.1.81
   H+ + Hydroxypyruvate + Nicotinamide adenine dinucleotide - reduced -> (R)-Glycerate + Nicotinamide adenine dinucleotide  (cytosol)
   Genes: ycdW [ECSP_1334] or ghrB [ECSP_4549]
   Rhea 17906, 17907; KEGG R01388; MetaNetX MNXR100325

128. Hydroxypyruvate reductase (NADPH) (HPYRRy), EC 1.1.1.79, 1.1.1.81
   H+ + Hydroxypyruvate + Nicotinamide adenine dinucleotide phosphate - reduced -> (R)-Glycerate + Nicotinamide adenine dinucleotide phosphate  (cytosol)
   Genes: ycdW [ECSP_1334] or ghrB [ECSP_4549]
   Rhea 18660, 18659; KEGG R01392; MetaNetX MNXR100336

129. Lyxose isomerase (LYXI), EC 5.3.1.-
   L-Lyxose -> L-Xylulose  (cytosol)
   Genes: rhaA [ECSP_4964]
   KEGG R01906; MetaNetX MNXR138561

130. L-xylulokinase (XYLK2), EC 2.7.1.53
   ATP + L-Xylulose -> ADP + H+ + L-Xylulose 5-phosphate  (cytosol)
   Genes: araB [ECSP_0067]
   Rhea 18871, 18872; KEGG R01901; MetaNetX MNXR138925

131. Malate decarboxylating oxidoreductase (decarboxylating) (MALDDH), EC 1.1.1.83
   D-Malate + Nicotinamide adenine dinucleotide -> CO2 + Nicotinamide adenine dinucleotide - reduced + Pyruvate  (cytosol)
   Genes: yeaU [ECSP_2372]
   Rhea 18366, 18365; KEGG R00215; MetaNetX MNXR101339

132. D-mannonate hydrolyase (MNNH), EC 4.2.1.8
   D-Mannonate -> 2-Dehydro-3-deoxy-D-gluconate + H2O  (cytosol)
   Genes: uxuA [ECSP_5406]
   Rhea 20098, 20097; KEGG R05606; MetaNetX MNXR138624

133. 2-Oxobutanoate formate lyase (OBTFL), EC 2.3.1.54
   2-Oxobutanoate + Coenzyme A -> Formate + Propanoyl-CoA  (cytosol)
   Genes: ((pflA [ECSP_1006] and pflB [ECSP_1007]) and yfiD [ECSP_3525]) or (pflA [ECSP_1006] and pflB [ECSP_1007]) or (pflA [ECSP_1006] and tdcE [ECSP_4086])
   Rhea 28055, 28056; KEGG R06987; MetaNetX MNXR102135

134. Formyl-CoA Transferase (FORCT), EC 2.8.3.16
   Formyl-CoA(4-) + Oxalate <-> Formate + Oxalyl-CoA  (cytosol)
   Genes: frc [ECSP_3323]
   Rhea 16546, 16545; KEGG R07290; MetaNetX MNXR99616

135. Oxalyl-CoA decarboxylase (OXCDC), EC 4.1.1.8
   H+ + Oxalyl-CoA -> CO2 + Formyl-CoA(4-)  (cytosol)
   Genes: oxc [ECSP_3322]
   Rhea 19335, 19336; KEGG R01908; MetaNetX MNXR102239

136. Phosphoglycolate phosphatase (PGLYCP), EC 3.1.3.18
   2-Phosphoglycolate + H2O -> Glycolate + Phosphate  (cytosol)
   Genes: gph [ECSP_4334]
   Rhea 14369, 14371; KEGG R01334; MetaNetX MNXR102543

137. Phosphomannomutase (PMANM), EC 5.4.2.8
   D-Mannose 1-phosphate <-> D-Mannose 6-phosphate  (cytosol)
   Genes: cpsG [ECSP_2803]
   Rhea 11141, 11143; KEGG R01818; MetaNetX MNXR101729

138. Mannose 6-phosphate phosphatase (MN6PP)
   H2O + D-Mannose 6-phosphate -> D-Mannose + Phosphate  (cytosol)
   Genes: ybiV [ECSP_0920]
   Rhea 28556, 28557; MetaNetX MNXR101671

139. Hexokinase (D-mannose:ATP) (HEX4), EC 2.7.1.1, 2.7.1.7
   ATP + D-Mannose -> ADP + H+ + D-Mannose 6-phosphate  (cytosol)
   Rhea 11028, 11030; KEGG R01326; MetaNetX MNXR95795

140. Phytase (periplasm) (PHYTSpp)
   6 H2O + Myo-Inositol hexakisphosphate -> Myo-Inositol + 6 Phosphate  (periplasm)
   Genes: appA [ECSP_1149]
   MetaNetX MNXR102659

141. Phosphopentomutase 2 (deoxyribose) (PPM2), EC 5.4.2.7
   2-Deoxy-D-ribose 1-phosphate <-> 2-Deoxy-D-ribose 5-phosphate  (cytosol)
   Genes: deoB [ECSP_5466]
   Rhea 25208, 27660; KEGG R02749; MetaNetX MNXR103116

142. Deoxyribose-phosphate aldolase (DRPA), EC 4.1.2.4
   2-Deoxy-D-ribose 5-phosphate -> Acetaldehyde + Glyceraldehyde 3-phosphate  (cytosol)
   Genes: deoC [ECSP_5464]
   Rhea 12823, 12822; KEGG R01066; MetaNetX MNXR97787

143. Phenylpropanoate Dioxygenase (PPPNDO), EC 1.14.12.19
   H+ + Nicotinamide adenine dinucleotide - reduced + O2 + Phenylpropanoate -> Cis-3-(3-carboxyethyl)-3,5-cyclohexadiene-1,2-diol + Nicotinamide adenine dinucleotide  (cytosol)
   Genes: hcaE [ECSP_3482] and hcaF [ECSP_3483] and hcaC [ECSP_3484] and hcaD [ECSP_3486]
   Rhea 20359, 20357; MetaNetX MNXR103134

144. 2,3-dihydroxyphenylpropionate dehydrogenase (DHPPD), EC 1.3.1.87
   Cis-3-(3-carboxyethyl)-3,5-cyclohexadiene-1,2-diol + Nicotinamide adenine dinucleotide -> 3-(2,3-Dihydroxyphenyl)propanoate + H+ + Nicotinamide adenine dinucleotide - reduced  (cytosol)
   Genes: hcaB [ECSP_3485]
   Rhea 25065, 25062; MetaNetX MNXR97434

145. Ribose 1-phosphokinase (R1PK)
   ATP + Alpha-D-Ribose 1-phosphate -> ADP + H+ + D-Ribose 1,5-bisphosphate  (cytosol)
   Rhea 29776, 29775; MetaNetX MNXR103408

146. Ribose-1,5-bisphosphokinase (R15BPK), EC 2.7.4.23
   ATP + D-Ribose 1,5-bisphosphate -> ADP + 5-Phospho-alpha-D-ribose 1-diphosphate  (cytosol)
   Genes: phnN [ECSP_5194]
   Rhea 20110, 20111; KEGG R06836; MetaNetX MNXR103407

147. Ribose 5-phosphate phosphatase (R5PPpp)
   H2O + Alpha-D-Ribose 5-phosphate -> Phosphate + D-Ribose  (periplasm)
   Genes: aphA [ECSP_5152]
   MetaNetX MNXR103410

148. L-rhamnose isomerase (RMI), EC 5.3.1.14
   L-Rhamnose <-> L-Rhamnulose  (cytosol)
   Genes: rhaA [ECSP_4964]
   Rhea 23161, 23163; KEGG R02437; MetaNetX MNXR104038

149. Rhamnulokinase (RMK), EC 2.7.1.5
   ATP + L-Rhamnulose -> ADP + H+ + L-Rhamnulose 1-phosphate  (cytosol)
   Genes: rhaB [ECSP_4965]
   Rhea 20119, 20117; KEGG R03014; MetaNetX MNXR104039

150. Taurine dioxygenase (TAUDO), EC 1.14.11.17
   2-Oxoglutarate + O2 + Taurine -> Aminoacetaldehyde + CO2 + H+ + Sulfite + Succinate  (cytosol)
   Genes: tauD [ECSP_0431]
   Rhea 15909, 15910; KEGG R05320; MetaNetX MNXR104730

151. L(+)-tartrate dehydratase (TARTD), EC 4.2.1.32
   L-tartrate -> H2O + Oxaloacetate  (cytosol)
   Genes: ttdA [ECSP_4034] and ttdB [ECSP_4035]
   Rhea 15413, 15416; KEGG R00339; MetaNetX MNXR104718

152. UDPglucose pyrophosphohydrolase (UDPGPpp), EC 3.6.1.8, 3.6.1.45, 3.6.1.9
   H2O + UDPglucose -> D-Glucose 1-phosphate + 2 H+ + UMP  (periplasm)
   Genes: ushA [ECSP_0547]
   Rhea 29558, 29557; KEGG R00287; MetaNetX MNXR143430

153. UDP-D-glucuronate pyrophosphohydrolase (periplasm) (UGLCURPpp)
   H2O + UDP-D-glucuronate -> D-Glucuronate 1-phosphate + 2 H+ + UMP  (periplasm)
   Genes: ushA [ECSP_0547]
   Rhea 29562, 29559; MetaNetX MNXR105055

154. Glucuronate 1-phosphate phosphatase (periplasm) (GUR1PPpp)
   D-Glucuronate 1-phosphate + H2O -> D-Glucuronate + Phosphate  (periplasm)
   MetaNetX MNXR100480

155. UDP-N-acetyl-D-galactosamine pyrophosphohydrolase (periplasm) (UACGALPpp), EC 3.6.1.45
   H2O + UDP-N-acetyl-D-galactosamine -> N-Acetyl-D-galactosamine 1-phosphate + 2 H+ + UMP  (periplasm)
   Genes: ushA [ECSP_0547]
   MetaNetX MNXR105017

156. N-acetyl-D-galactosamine 1-phosphatase (periplasm) (ACGAL1PPpp), EC 3.1.3.10
   N-Acetyl-D-galactosamine 1-phosphate + H2O -> N-Acetyl-D-galactosamine + Phosphate  (periplasm)
   MetaNetX MNXR95233

157. UDP-N-acetyl-D-glucosamine pyrophosphohydrolase (periplasm) (UACGAMPpp), EC 3.6.1.45
   H2O + UDP-N-acetyl-D-glucosamine -> N-Acetyl-D-glucosamine 1-phosphate + 2 H+ + UMP  (periplasm)
   Genes: ushA [ECSP_0547]
   MetaNetX MNXR105020

158. N-acetyl-D-glucosamine 1-phosphatase (periplasm) (ACGAM1PPpp), EC 3.1.3.10
   N-Acetyl-D-glucosamine 1-phosphate + H2O -> N-Acetyl-D-glucosamine + Phosphate  (periplasm)
   MetaNetX MNXR95245

159. UDPgalactose pyrophosphohydrolase (UDPGALPpp), EC 3.6.1.45
   H2O + UDPgalactose -> Alpha-D-Galactose 1-phosphate + 2 H+ + UMP  (periplasm)
   Genes: ushA [ECSP_0547]
   MetaNetX MNXR105060

160. D-galactose 1-phosphatase (GAL1PPpp), EC 3.1.3.94
   Alpha-D-Galactose 1-phosphate + H2O -> D-Galactose + Phosphate  (periplasm)
   Genes: agp [ECSP_1172]
   Rhea 29316, 29317; KEGG R10622; MetaNetX MNXR99922

161. D Tagatose 1 phosphate kinase (TAG1PK)
   ATP + D-Tagatose-1-phosphate -> ADP + H+ + D-Tagatose 1,6-biphosphate  (cytosol)
   Genes: pfkB [ECSP_2291]
   MetaNetX MNXR104664

162. Chitobiose-6-phosphate hydrolase (CHITPH)
   Chitobiose-6-phosphate + H2O -> N-Acetyl-D-glucosamine 6-phosphate + N-Acetyl-D-glucosamine  (cytosol)
   Genes: chbF [ECSP_2302]
   MetaNetX MNXR96671 Closed in the default model.

163. Uridine hydrolase (URIH), EC 3.2.2.3
   H2O + Uridine -> D-Ribose + Uracil  (cytosol)
   Genes: rihB [ECSP_3040] or rihA [ECSP_0703] or rihC [ECSP_0031]
   Rhea 15580, 15578; KEGG R01080; MetaNetX MNXR105161

164. Sucrose hydrolyzing enzyme (SUCR), EC 3.2.1.26, 3.2.1.10, 2.4.1.9, 2.4.1.10, 3.2.1.48, 3.2.1.20, 2.4.1.4
   H2O + Sucrose -> D-Fructose + D-Glucose  (cytosol)
   Genes: cscA [ECSP_3312]
   KEGG R06087, R00801; MetaNetX MNXR104638

165. Xylose isomerase (XYLI1), EC 5.3.1.5
   D-Xylose <-> D-Xylulose  (cytosol)
   Genes: xylA [ECSP_4561]
   Rhea 22818, 22816; KEGG R01432; MetaNetX MNXR105253

166. Xylulokinase (XYLK), EC 2.7.1.17
   ATP + D-Xylulose -> ADP + H+ + D-Xylulose 5-phosphate  (cytosol)
   Genes: araB [ECSP_0067] or xylB [ECSP_4560]
   Rhea 10966, 10965; KEGG R01639; MetaNetX MNXR105255

167. L-fucose isomerase (ARABDI), EC 5.3.1.3
   D Arabinose <-> D-Ribulose  (cytosol)
   Genes: fucI [ECSP_3754]
   Rhea 13849, 13852; KEGG R01577; MetaNetX MNXR95909

168. Galactosamine-6-phosphate isomerase (ACGAL6PI)
   N Acetyl D galactosamine 6 phosphate -> D-Tagatose 6-phosphate  (cytosol)
   Genes: agaI
   MetaNetX MNXR95235

169. Gamma-glutamyl-gamma aminobutyric acid dehydrogenase (GGGABADr), EC 1.2.1.-
   Gamma-glutamyl-gamma-butyraldehyde + H2O + Nicotinamide adenine dinucleotide phosphate <-> Gamma-glutamyl-gamma aminobutyric acid + 2 H+ + Nicotinamide adenine dinucleotide phosphate - reduced  (cytosol)
   Genes: puuC [ECSP_1825]
   Rhea 28410, 28412; KEGG R07418; MetaNetX MNXR100113

170. Gamma-glutamyl-gamma-aminobutyric acid hydrolase (GGGABAH), EC 3.5.1.94
   Gamma-glutamyl-gamma aminobutyric acid + H2O -> 4-Aminobutanoate + L-Glutamate  (cytosol)
   Genes: puuD [ECSP_1823]
   Rhea 19740, 19739; KEGG R07419; MetaNetX MNXR100114

171. Gamma glutamyl putrescine synthase (GGPTRCS), EC 6.3.1.11
   ATP + L-Glutamate + Putrescine -> ADP + Gamma-glutamyl-putrescine + H+ + Phosphate  (cytosol)
   Genes: puuA [ECSP_1822]
   MetaNetX MNXR100132

172. Gamma glutamyl putrescine oxidase (GGPTRCO)
   Gamma-glutamyl-putrescine + H2O + O2 -> Gamma-glutamyl-gamma-butyraldehyde + Hydrogen peroxide + Ammonium  (cytosol)
   Genes: puuB [ECSP_1826]
   MetaNetX MNXR100131

Genes: ghrB, kdsD, gutQ, acs, amyA, malS, bglA, mhpA, rihC, yfeU, nagA, frmA, puuC, aldB, allC, uxaA, malQ, nanE, nanK, nanA, araA, ulaG, hcaE, hcaF, hcaC, hcaD, kdgK, hcaB, mhpB, nfnB, deoC, dkgB, dkgA, rihB, rihA, fumA, ybiV, fucI, fucK, fucA, ygeX, frc, fruK, frlB, frlC, frlD, gpsA, suhB, aphA, nagB, agp, garD, puuD, puuB, puuA, yjjN, chbF, maa, wcaK, galK, galM, melA, garL, gudX, gudD, gatD, gldA, glpK, mak, uxaC, gntK, mhpC, aldA, fucO, mhpE, ulaD, lacZ, bglX, hyi, ycdW, manA, uxuB, prpD, prpB, prpC, rhaA, mtlD, yeaU, acnB, malZ, malP, ygfG, sbm, uxuA, oxc, pflA, pflB, yfiD, tdcE, mhpD, pfkA, gph, yqaB, pgm, cpsG, appA, tdcD, ygfH, deoB, phnN, rbsK, araB, ulaF, araD, pta, rhaB, rhaD, srlD, tauD, uxaB, ttdA, ttdB, kbaZ, kbaY, gatZ, gatY, otsB, otsA, treF, ushA, glxR, garR, galT, treC, galE, pfkB, allD, cscA, ulaE, xylA, xylB, agaI